# RASGRF2
Type: protein
Organism: Homo sapiens
Identifier: O14827
Protein name: Ras-specific guanine nucleotide-releasing factor 2

Targets:
- RASGRF2 up-regulates the activity of CDC42 as a guanine nucleotide exchange factor. PMID 32203420
- RASGRF2 up-regulates the activity of RAC1 as a guanine nucleotide exchange factor. PMID 32203420
- RASGRF2 up-regulates the activity of RHOA as a guanine nucleotide exchange factor. PMID 32203420